Organism: Escherichia coli K-12 MG1655
General function: transcription, DNA-templated
Specific function: This protein activates the expression of the nitrate reductase (narGHJI) and formate dehydrogenase-N (fdnGHI) operons and represses the transcription of the fumarate reductase (frdABCD) operon in response to a nitrate/nitrite induction signal transmitted by either the NarX or NarQ proteins.

Gene Ontology
Function: ATP binding; DNA binding; intracellular; nitrate assimilation; phosphorelay signal transduction system; regulation of gene expression; regulation of nitrate assimilation; regulation of transcription, DNA-templated; sequence-specific DNA binding transcription factor activity; transcription, DNA-templated

Protein: Nitrate/nitrite response regulator protein NarL (narL, b1221, UniProt P0AF28)